Gdf7 (MGI:MGI:95690)
GO-CAM causal activity model. Organism: Mus musculus.

Annotated activities:
- Gdf7 has identical protein binding; input Gdf7 [PMID 16049014]
- Gdf7 acts causally upstream of or within morphogenesis of an epithelial fold [PMID 11356025]
- Gdf7 acts causally upstream of or within axon guidance [PMID 12639970]
- Gdf7 acts causally upstream of or within roof plate formation (results in formation of anatomical entity diencephalon roof plate) [PMID 10693795]
- Gdf7 acts causally upstream of or within midbrain development (results in development of future midbrain) [PMID 10693795]
- Gdf7 acts causally upstream of or within forebrain morphogenesis [PMID 10693795]
- Gdf7 acts causally upstream of or within positive regulation of neuron differentiation [PMID 9786991]
- Gdf7 acts causally upstream of or within cell fate commitment (occurs in future spinal cord neural crest) [PMID 15883363]
- Gdf7 acts causally upstream of or within gland morphogenesis [PMID 11356025]
- Gdf7 acts causally upstream of or within reproductive structure development (results in development of epithelium of seminal vesicle) [PMID 11356021]
- Gdf7 acts causally upstream of or within branching morphogenesis of an epithelial tube [PMID 11356025]
- Gdf7 acts causally upstream of or within spinal cord association neuron differentiation [PMID 10693795]
- Gdf7 acts causally upstream of or within neural tube development (results in development of neural tube) [PMID 10693795]
- Gdf7 acts causally upstream of or within epithelial cell differentiation (occurs in epithelium of seminal vesicle) [PMID 11356025]
- Gdf7 acts causally upstream of or within BMP signaling pathway [PMID 16049014]
- Gdf7 has protein binding; input Bmp7 [PMID 12741987]
Other statements:
- Gdf7 (located in extracellular region) [PMID 12741987]